EC 2.7.11.32: [pyruvate, phosphate dikinase] kinase

Other names: bifunctional dikinase regulatory protein; PPDK regulatory protein; pyruvate, phosphate dikinase regulatory protein
Class: Transferases (EC 2.-.-.-) > Transferring phosphorus-containing groups (EC 2.7.-.-) > Protein-serine/threonine kinases (EC 2.7.11.-)
Reaction catalysed:
- N(tele)-phospho-L-histidyl/L-threonyl-[pyruvate, phosphate dikinase] + ADP = N(tele)-phospho-L-histidyl/O-phospho-L-threonyl-[pyruvate, phosphate dikinase] + AMP + H(+)
Rhea reactions: N(tele)-phospho-L-histidyl/L-threonyl-[pyruvate, phosphate dikinase] + ADP = N(tele)-phospho-L-histidyl/O-phospho-L-threonyl-[pyruvate, phosphate dikinase] + AMP + H(+) (RHEA:43692)
Comments:
- The enzyme from the plants Zea mays (maize) and Arabidopsis is bifunctional and catalyzes both the phosphorylation and dephosphorylation of pyruvate, phosphate dikinase (EC 2.7.9.1), cf. EC 2.7.4.27.
- The enzyme is specific for a reaction intermediate form of EC 2.7.9.1, and phosphorylates an active site histidine.
- Formerly EC 2.7.11.n1.
Cofactors recorded on its proteins: Mg(2+) (1)
Pathways recorded on its proteins:
- Photosynthesis; C4 acid pathway (1)

Swiss-Prot proteins (198 in 186 organisms):
- Acidiphilium cryptum (strain JF-5): Acry_2476 (A5G1D6)
- Afipia carboxidovorans (strain ATCC 49405 / DSM 1227 / KCTC 32145 / OM5) (Oligotropha carboxidovorans): OCA5_c01460 (B6JAK6)
- Agrobacterium fabrum (strain C58 / ATCC 33970) (Agrobacterium tumefaciens (strain C58)): Atu0001 (Q8UJC7)
- Alkaliphilus metalliredigens (strain QYMF): Amet_3020 (A6TSJ2)
- Alkaliphilus oremlandii (strain OhILAs) (Clostridium oremlandii (strain OhILAs)): Clos_1257 (A8MG75)
- Anaplasma marginale (strain Florida): AMF_235 (B9KHZ9)
- Anaplasma marginale (strain St. Maries): AM316 (Q5PBC5)
- Anaplasma phagocytophilum (strain HZ): APH_0961 (Q2GJC2)
- Arabidopsis thaliana (Mouse-ear cress): RP1 (O49562), RP2 (Q9MAC9)
- Bacillus anthracis: BA_4520 (Q81LU1)
- Bacillus anthracis (strain A0248): BAA_4540 (C3P8K2)
- Bacillus anthracis (strain CDC 684 / NRRL 3495): BAMEG_4558 (C3LKX5)
- Bacillus cereus (strain 03BB102): BCA_4407 (C1ESJ0)
- Bacillus cereus (strain AH187): BCAH187_A4429 (B7HPJ5)
- Bacillus cereus (strain AH820): BCAH820_4318 (B7JN21)
- Bacillus cereus (strain ATCC 10987 / NRS 248): BCE_4376 (Q730P0)
- Bacillus cereus (strain ATCC 14579 / DSM 31 / CCUG 7414 / JCM 2152 / NBRC 15305 / NCIMB 9373 / NCTC 2599 / NRRL B-3711): BC_4293 (Q812T2)
- Bacillus cereus (strain B4264): BCB4264_A4413 (B7HCS0)
- Bacillus cereus (strain G9842): BCG9842_B0823 (B7IYE7)
- Bacillus cereus (strain ZK / E33L): BCE33L4044 (Q634P4)
- Bacillus cytotoxicus (strain DSM 22905 / CIP 110041 / 391-98 / NVH 391-98): Bcer98_3022 (A7GSZ1)
- Bacillus licheniformis (strain ATCC 14580 / DSM 13 / JCM 2505 / CCUG 7422 / NBRC 12200 / NCIMB 9375 / NCTC 10341 / NRRL NRS-1264 / Gibson 46): BLi02715 (Q65H78)
- Bacillus mycoides (strain KBAB4) (Bacillus weihenstephanensis): BcerKBAB4_4147 (A9VHS3)
- Bacillus subtilis (strain 168): yqfL (P54470)
- Bacillus thuringiensis (strain Al Hakam): BALH_3887 (A0RIR7)
- Bacillus thuringiensis subsp. konkukian (strain 97-27): BT9727_4034 (Q6HDM4)
- Bacillus velezensis (strain DSM 23117 / BGSC 10A6 / LMG 26770 / FZB42) (Bacillus amyloliquefaciens subsp. plantarum): RBAM_023540 (A7Z6T8)
- Bartonella bacilliformis (strain ATCC 35685 / KC583 / Herrer 020/F12,63): BARBAKC583_0008 (A1UQU4)
- Bartonella henselae (strain ATCC 49882 / DSM 28221 / CCUG 30454 / Houston 1) (Rochalimaea henselae): BH00010 (Q6G5B1)
- Bartonella quintana (strain Toulouse) (Rochalimaea quintana): BQ00010 (Q6G1B4)
- Bartonella tribocorum (strain DSM 28219 / CCUG 45778 / CIP 105476 / IBS 506): BT_0001 (A9IKX8)
- Bdellovibrio bacteriovorus (strain ATCC 15356 / DSM 50701 / NCIMB 9529 / HD100): Bd1093 (Q6MNY2)
- Bradyrhizobium diazoefficiens (strain JCM 10833 / BCRC 13528 / IAM 13628 / NBRC 14792 / USDA 110): blr0637 (Q89WP1)
- Bradyrhizobium sp. (strain BTAi1 / ATCC BAA-1182): BBta_0161 (A5E8G4)
- Bradyrhizobium sp. (strain ORS 278): BRADO0199 (A4YJT8)
- Brucella abortus (strain 2308): BAB1_2068 (Q2YR06)
- Brucella abortus biovar 1 (strain 9-941): BruAb1_2042 (Q57AJ1)
- Brucella anthropi (strain ATCC 49188 / DSM 6882 / CCUG 24695 / JCM 21032 / LMG 3331 / NBRC 15819 / NCTC 12168 / Alc 37) (Ochrobactrum anthropi): Oant_0853 (A6WX71)
- Brucella canis (strain ATCC 23365 / NCTC 10854 / RM-666): BCAN_A2113 (A9M9F0)
- Brucella melitensis biotype 1 (strain ATCC 23456 / CCUG 17765 / NCTC 10094 / 16M): BMEI2060 (P67193)
- Brucella melitensis biotype 2 (strain ATCC 23457): BMEA_A2129 (C0RFV5)
- Brucella ovis (strain ATCC 25840 / 63/290 / NCTC 10512): BOV_1987 (A5VT25)
- Brucella suis biovar 1 (strain 1330): BS1330_I2061 (P67194)
- Caldanaerobacter subterraneus subsp. tengcongensis (strain DSM 15242 / JCM 11007 / NBRC 100824 / MB4) (Thermoanaerobacter tengcongensis): TTE0980 (Q8RB44)
- Carboxydothermus hydrogenoformans (strain ATCC BAA-161 / DSM 6008 / Z-2901): CHY_0442 (Q3AEY1)
- Caulobacter vibrioides (strain ATCC 19089 / CIP 103742 / CB 15) (Caulobacter crescentus): CC_0001 (Q9AC59)
- Chelativorans sp. (strain BNC1): Meso_3478 (Q11CM6)
- Chloroflexus aurantiacus (strain ATCC 29364 / DSM 637 / Y-400-fl): Chy400_3210 (B9LB15)
- Chloroflexus aurantiacus (strain ATCC 29366 / DSM 635 / J-10-fl): Caur_2965 (A9WG10)
- Citrifermentans bemidjiense (strain ATCC BAA-1014 / DSM 16622 / JCM 12645 / Bem) (Geobacter bemidjiensis): Gbem_0242 (B5E9X5)
- Clostridioides difficile (strain 630) (Peptoclostridium difficile): CD630_24110 (Q181Z6)
- Clostridium beijerinckii (strain ATCC 51743 / NCIMB 8052) (Clostridium acetobutylicum): Cbei_4901 (A6M327)
- Clostridium botulinum (strain 657 / Type Ba4): CLJ_B3950 (C3KWG3)
- Clostridium botulinum (strain ATCC 19397 / Type A): CLB_3704 (A7FZF4)
- Clostridium botulinum (strain Alaska E43 / Type E3): CLH_3298 (B2V110)
- Clostridium botulinum (strain Eklund 17B / Type B): CLL_A3504 (B2TR90)
- Clostridium botulinum (strain Hall / ATCC 3502 / NCTC 13319 / Type A): CBO3611 (A5I7Y4)
- Clostridium botulinum (strain Kyoto / Type A2): CLM_4116 (C1FNL3)
- Clostridium botulinum (strain Langeland / NCTC 10281 / Type F): CLI_3856 (A7GJK7)
- Clostridium botulinum (strain Loch Maree / Type A3): CLK_3095 (B1KU80)
- Clostridium botulinum (strain Okra / Type B1): CLD_0863 (B1IHN7)
- Clostridium perfringens (strain 13 / Type A): CPE2242 (Q8XI79)
- Clostridium perfringens (strain SM101 / Type A): CPR_0076 (Q0SWW1)
- Clostridium tetani (strain Massachusetts / E88): CTC_00122 (Q899P8)
- Cutibacterium acnes (strain DSM 16379 / KPA171202) (Propionibacterium acnes): PPA2049 (Q6A651)
- Desulfitobacterium hafniense (strain DSM 10664 / DCB-2): Dhaf_4252 (B8FUI8)
- Desulfitobacterium hafniense (strain Y51): DSY3081 (Q24SX2)
- Desulfotalea psychrophila (strain LSv54 / DSM 12343): DP1369 (Q6ANH6)
- Ehrlichia canis (strain Jake): Ecaj_0207 (Q3YSP8)
- Ehrlichia chaffeensis (strain ATCC CRL-10679 / Arkansas): ECH_0895 (Q2GFU3)
- Ehrlichia ruminantium (strain Gardel): ERGA_CDS_02020 (Q5FFG2)
- Ehrlichia ruminantium (strain Welgevonden): Erum2050 (Q5HBX0)
- Ehrlichia sennetsu (strain ATCC VR-367 / Miyayama) (Neorickettsia sennetsu): NSE_0324 (Q2GE82)
- Enterococcus faecalis (strain ATCC 700802 / V583): EF_1026 (Q836T1), EF_2419 (Q831T1)
- Erythrobacter litoralis (strain HTCC2594): ELI_13000 (Q2N6J9)
- Geobacillus kaustophilus (strain HTA426): GK2484 (Q5KX17)
- Geobacillus sp. (strain WCH70): GWCH70_2417 (C5D4S1)
- Geobacillus thermodenitrificans (strain NG80-2): GTNG_2421 (A4IR12)
- Geobacter metallireducens (strain ATCC 53774 / DSM 7210 / GS-15): Gmet_3384 (Q39Q78)
- Geobacter sp. (strain M21): GM21_0226 (C6DY36)
- Geobacter sulfurreducens (strain ATCC 51573 / DSM 12127 / PCA): GSU0450 (Q74G02)
- Geotalea daltonii (strain DSM 22248 / JCM 15807 / FRC-32) (Geobacter daltonii): Geob_0410 (B9LZ47)
- Geotalea uraniireducens (strain Rf4) (Geobacter uraniireducens): Gura_4292 (A5G9G7)
- Gillisella ampelina (strain ATCC BAA-846 / DSM 112012 / S4) (Agrobacterium vitis): Avi_0001 (B9JXT9)
- Granulibacter bethesdensis (strain ATCC BAA-1260 / CGDNIH1): GbCGDNIH1_0003 (Q0BWA1)
- Halalkalibacterium halodurans (strain ATCC BAA-125 / DSM 18197 / FERM 7344 / JCM 9153 / C-125) (Bacillus halodurans): BH1373 (Q9KD46)
- Halothermothrix orenii (strain H 168 / OCM 544 / DSM 9562): Hore_12430 (B8CXH4)
- Hyphomonas neptunium (strain ATCC 15444): HNE_0001 (Q0C6A8)
- Lacticaseibacillus casei (strain BL23) (Lactobacillus casei): LCABL_17380 (B3WEL8)
- Lacticaseibacillus paracasei (strain ATCC 334 / BCRC 17002 / CCUG 31169 / CIP 107868 / KCTC 3260 / NRRL B-441) (Lactobacillus paracasei): LSEI_1522 (Q038S5)
- Lactiplantibacillus plantarum (strain ATCC BAA-793 / NCIMB 8826 / WCFS1) (Lactobacillus plantarum): lp_1974 (Q88VR4)
- Lactobacillus acidophilus (strain ATCC 700396 / NCK56 / N2 / NCFM): LBA1206 (Q5FJT2)
- Lactobacillus delbrueckii subsp. bulgaricus (strain ATCC 11842 / DSM 20081 / BCRC 10696 / JCM 1002 / NBRC 13953 / NCIMB 11778 / NCTC 12712 / WDCM 00102 / Lb 14): Ldb1256 (Q1G9W1)
- Lactobacillus delbrueckii subsp. bulgaricus (strain ATCC BAA-365 / Lb-18): LBUL_1174 (Q04A15)
- Lactobacillus gasseri (strain ATCC 33323 / DSM 20243 / BCRC 14619 / CIP 102991 / JCM 1131 / KCTC 3163 / NCIMB 11718 / NCTC 13722 / AM63): LGAS_1123 (Q042X7)
- Lactobacillus helveticus (strain DPC 4571): lhv_1306 (A8YVN2)
- Lactobacillus johnsonii (strain CNCM I-12250 / La1 / NCC 533): LJ_1326 (Q74IY4)
- Latilactobacillus sakei subsp. sakei (strain 23K) (Lactobacillus sakei subsp. sakei): LCA_0872 (Q38XA8), LCA_1143 (Q38WI8)
- Levilactobacillus brevis (strain ATCC 367 / BCRC 12310 / CIP 105137 / JCM 1170 / LMG 11437 / NCIMB 947 / NCTC 947) (Lactobacillus brevis): LVIS_0743 (Q03SD6)
- Ligilactobacillus salivarius (strain UCC118) (Lactobacillus salivarius): LSL_0699 (Q1WU26)
- Listeria innocua serovar 6a (strain ATCC BAA-680 / CLIP 11262): lin1494 (P67196), lin1980 (Q92AE2)
- Listeria monocytogenes serotype 4b (strain F2365): LMOf2365_1476 (Q71ZL3), LMOf2365_1895 (Q71YF0)
- Listeria monocytogenes serovar 1/2a (strain ATCC BAA-679 / EGD-e): lmo1457 (P67195), lmo1866 (Q8Y634)
- Listeria welshimeri serovar 6b (strain ATCC 35897 / DSM 20650 / CCUG 15529 / CIP 8149 / NCTC 11857 / SLCC 5334 / V8): lwe1472 (A0AIQ8), lwe1885 (A0AJX1)
- Lysinibacillus sphaericus (strain C3-41): Bsph_3704 (B1HTI4)
- Maricaulis maris (strain MCS10) (Caulobacter maris): Mmar10_2974 (Q0AKD8)
- Mesorhizobium japonicum (strain LMG 29417 / CECT 9101 / MAFF 303099) (Mesorhizobium loti (strain MAFF 303099)): mlr4488 (Q98DY5)
- Moorella thermoacetica (strain ATCC 39073 / JCM 9320): Moth_0606 (Q2RKV3)
- Nitrobacter hamburgensis (strain DSM 10229 / NCIMB 13809 / X14): Nham_0112 (Q1QRY4)
- Nitrobacter winogradskyi (strain ATCC 25391 / DSM 10237 / CIP 104748 / NCIMB 11846 / Nb-255): Nwi_0102 (Q3SWH1)
- Novosphingobium aromaticivorans (strain ATCC 700278 / DSM 12444 / CCUG 56034 / CIP 105152 / NBRC 16084 / F199): Saro_0117 (Q2GC57)
- Oceanobacillus iheyensis (strain DSM 14371 / CIP 107618 / JCM 11309 / KCTC 3954 / HTE831): OB1946 (Q8EPY4)
- Oryza sativa subsp. indica (Rice): PDRP1 (A2YM35)
- Oryza sativa subsp. japonica (Rice): PDRP1 (Q8GVP6)
- Paramagnetospirillum magneticum (strain ATCC 700264 / AMB-1) (Magnetospirillum magneticum): amb4549 (Q2VYH2)
- Pediococcus pentosaceus (strain ATCC 25745 / CCUG 21536 / LMG 10740 / 183-1w): PEPE_1110 (Q03F57)
- Pelagibacter ubique (strain HTCC1062): SAR11_0343 (Q4FNS3)
- Pelobacter propionicus (strain DSM 2379 / NBRC 103807 / OttBd1): Ppro_2958 (A1AT85)
- Rhizobium etli (strain ATCC 51251 / DSM 11541 / JCM 21823 / NBRC 15573 / CFN 42): RHE_CH00001 (Q2KEA1)
- Rhizobium etli (strain CIAT 652): RHECIAT_CH0000002 (B3PVT2)
- Rhizobium johnstonii (strain DSM 114642 / LMG 32736 / 3841) (Rhizobium leguminosarum bv. viciae): RL0001 (Q1MNF6)
- Rhizobium leguminosarum bv. trifolii (strain WSM2304): Rleg2_3935 (B5ZV51)
- Rhizobium meliloti (strain 1021) (Ensifer meliloti) (Sinorhizobium meliloti): R00001 (Q92TF2)
- Rhizorhabdus wittichii (strain DSM 6014 / CCUG 31198 / JCM 15750 / NBRC 105917 / EY 4224 / RW1) (Sphingomonas wittichii): Swit_2832 (A5VA69)
- Rhodopseudomonas palustris (strain ATCC BAA-98 / CGA009): RPA0298 (Q6ND11)
- Rhodopseudomonas palustris (strain BisA53): RPE_0380 (Q07UP5)
- Rhodopseudomonas palustris (strain BisB18): RPC_0294 (Q21CL7)
- Rhodopseudomonas palustris (strain BisB5): RPD_0426 (Q13E25)
- Rhodopseudomonas palustris (strain HaA2): RPB_0395 (Q2J354)
- Rhodopseudomonas palustris (strain TIE-1): Rpal_0300 (B3Q8B1)
- Rhodospirillum rubrum (strain ATCC 11170 / ATH 1.1.1 / DSM 467 / LMG 4362 / NCIMB 8255 / S1): Rru_A3615 (Q2RN86)
- Rickettsia africae (strain ESF-5): RAF_ORF0001 (C3PM29)
- Rickettsia akari (strain Hartford): A1C_00005 (A8GLR3)
- Rickettsia bellii (strain OSU 85-389): A1I_00005 (A8GUB7)
- Rickettsia bellii (strain RML369-C): RBE_0001 (Q1RKN2)
- Rickettsia canadensis (strain McKiel): A1E_00005 (A8EX71)
- Rickettsia conorii (strain ATCC VR-613 / Malish 7): RC0001 (Q92JR6)
- Rickettsia felis (strain ATCC VR-1525 / URRWXCal2) (Rickettsia azadi): RF_0001 (Q4UNK5)
- Rickettsia massiliae (strain Mtu5): RMA_0001 (A8F0B8)
- Rickettsia peacockii (strain Rustic): RPR_00005 (C4K0B5)
- Rickettsia prowazekii (strain Madrid E): RP001 (Q9ZEE1)
- Rickettsia rickettsii (strain Iowa): RrIowa_0001 (B0BVQ7)
- Rickettsia rickettsii (strain Sheila Smith): A1G_00005 (A8GQC2)
- Rickettsia typhi (strain ATCC VR-144 / Wilmington): RT0001 (Q68Y01)
- Shouchella clausii (strain KSM-K16) (Alkalihalobacillus clausii): ABC1687 (Q5WHD3)
- Sinorhizobium fredii (strain NBRC 101917 / NGR234): NGR_c33500 (C3MB71)
- Sinorhizobium medicae (strain WSM419) (Ensifer medicae): Smed_3209 (A6UEF3)
- Sorangium cellulosum (strain So ce56) (Polyangium cellulosum (strain So ce56)): sce5851 (A9G8M9)
- Sphingopyxis alaskensis (strain DSM 13593 / LMG 18877 / RB2256) (Sphingomonas alaskensis): Sala_2842 (Q1GP75)
- Staphylococcus aureus: O05337
- Staphylococcus aureus (strain COL): SACOL1620 (Q5HFJ7)
- Staphylococcus aureus (strain JH1): SaurJH1_1655 (A6U235)
- Staphylococcus aureus (strain JH9): SaurJH9_1621 (A5IT91)
- Staphylococcus aureus (strain MRSA252): SAR1640 (Q6GGD6)
- Staphylococcus aureus (strain MSSA476): SAS1501 (Q6G903)
- Staphylococcus aureus (strain MW2): MW1515 (P67201)
- Staphylococcus aureus (strain Mu3 / ATCC 700698): SAHV_1550 (A7X2W0)
- Staphylococcus aureus (strain Mu50 / ATCC 700699): SAV1563 (P67199)
- Staphylococcus aureus (strain N315): SA1392 (P67200)
- Staphylococcus aureus (strain NCTC 8325 / PS 47): SAOUHSC_01664 (Q2FY10)
- Staphylococcus aureus (strain Newman): NWMN_1466 (A6QHA6)
- Staphylococcus aureus (strain USA300 / TCH1516): USA300HOU_1565 (A8Z4A3)
- Staphylococcus aureus (strain USA300): SAUSA300_1523 (Q2FGG0)
- Staphylococcus aureus (strain bovine RF122 / ET3-1): SAB1435c (Q2YT16)
- Staphylococcus carnosus (strain TM300): Sca_1185 (B9DNM2)
- Staphylococcus epidermidis (strain ATCC 12228 / FDA PCI 1200): SE_1250 (Q8CSD7), SE_2159 (Q8CR12)
- Staphylococcus epidermidis (strain ATCC 35984 / DSM 28319 / BCRC 17069 / CCUG 31568 / BM 3577 / RP62A): SERP1129 (Q5HNY5), SERP2169 (Q5HL18)
- Staphylococcus haemolyticus (strain JCSC1435): SH0442 (Q4L9C4), SH1353 (Q4L6R3)
- Staphylococcus saprophyticus subsp. saprophyticus (strain ATCC 15305 / DSM 20229 / NCIMB 8711 / NCTC 7292 / S-41): SSP0181 (Q4A0R6), SSP1193 (Q49Y06)
- Streptococcus agalactiae serotype III (strain NEM316): gbs1715 (Q8E3P1)
- Streptococcus agalactiae serotype Ia (strain ATCC 27591 / A909 / CDC SS700): SAK_1683 (Q3JZL8)
- Streptococcus agalactiae serotype V (strain ATCC BAA-611 / 2603 V/R): SAG1671 (Q8DY22)
- Streptococcus gordonii (strain Challis / ATCC 35105 / BCRC 15272 / CH1 / DL1 / V288): SGO_0812 (A8AWF1)
- Streptococcus sanguinis (strain SK36): SSA_1055 (A3CMR4)
- Streptococcus uberis (strain ATCC BAA-854 / 0140J): SUB1520 (B9DVG9)
- Symbiobacterium thermophilum (strain DSM 24528 / JCM 14929 / IAM 14863 / T): STH585 (Q67RX3)
- Syntrophomonas wolfei subsp. wolfei (strain DSM 2245B / Goettingen): Swol_0347 (Q0B016), Swol_1513 (Q0AWT8)
- Syntrophotalea carbinolica (strain DSM 2380 / NBRC 103641 / GraBd1) (Pelobacter carbinolicus): Pcar_2438 (Q3A1T0)
- Thermoanaerobacter pseudethanolicus (strain ATCC 33223 / 39E) (Clostridium thermohydrosulfuricum): Teth39_1359 (B0KA48)
- Thermoanaerobacter sp. (strain X514): Teth514_1350 (B0K714)
- Trichlorobacter lovleyi (strain ATCC BAA-1151 / DSM 17278 / SZ) (Geobacter lovleyi): Glov_0997 (B3E5Z6)
- Wolbachia pipientis subsp. Culex pipiens (strain wPip): WP0486 (B3CPU1)
- Wolbachia pipientis wMel: WD_0341 (Q73I41)
- Wolbachia sp. subsp. Brugia malayi (strain TRS): Wbm0633 (Q5GS03)
- Wolbachia sp. subsp. Drosophila simulans (strain wRi): WRi_004470 (C0R2U3)
- Zea mays (Maize): PDRP1 (Q195N6)
